Inorganic phosphate (Pi), the preferred source of phosphorus, is often limiting in the environment. Multiple genes induced under Pi limiting conditions comprise the PHO operon. These genes are coregulated by extra-cellular phosphate and are likely all involved in phosphorus assimilation (Wanner, 1993).

The signal transduction pathway required for the regulation of the PHO regulon has been analyzed in great detail in E. coli and related bacteria (Wanner, 1993, Wanner, 1996; van Veen, 1997; White, 2000). Its components required for regulation are: (i) PstS, a periplasmic Pi binding protein, (ii) PstACB – high-affinity inner membrane Pi uptake ABC transporter, (iii) PhoU (iv) histidine kinase PhoR, response regulator PhoB. Repression of PHO regulon under conditions of Pi excess (above 4 microM) requires the PstSABC system, PhoU, and PhoR. Induction of PHO regulon under Pi-limiting conditions requires PhoR and PhoB.

Model for the PHO regulation according to (Wanner, 1993, Wanner, 1996):
When Pi is available in access, the Pi-PstS in the periplasm binds to the PstABC transporter in the membrane. A “repressor” complex forms between Pi-PstS, PstABC, PhoU, and PhoR. PhoR within the complex acts a phosphatase and maintains PhoB in the dephosphorylated state. When Pi becomes limiting, PhoR is released from the repressor complex, autophosphorylates, and then phosphorylates PhoB. Phosphorylated PhoB is a positive transcription regulator for the PHO regulon.

In GramPositive microorganisms, regulatory circuit(s) induced by limiting Pi is less understood. For example, in B. subtilis at least three global regulatory systems are responsible for changes in gene expression upon phosphate deprivation (Paul et al., 2004). One set of genes is controlled either positively or negatively by the PhoP-PhoR two-component regulators, genes referred to as the Pho regulon genes (for review, Hulett, 2002). Other genes that are induced upon phosphate limitation are dependent on SigB, an alternative stress sigma factor. A third class of genes is expressed under phosphate-limiting growth conditions that are independent of either SigB or PhoP-PhoR (Antelmann, et al., 2000). The regulatory coordination between these three sets of genes is unclear (Paul et al., 2004).

Pho regulon genes are the most extensively studied set of phosphate-regulated genes in B. subtilis. A high-affinity Pi transport system (PstS system) is directly induced for the uptake of inorganic phosphate, while a family of alkaline phosphatases, PhoA, PhoB, and PhoD, are secreted whose activity may function to supply the decreasing Pi pool. Anionic cell wall polymer turnover (Archibald et al., 1993) is controlled by PhoP-PhoR, as phosphorylated PhoP (PhoP~P) directly represses tag genes that are required for synthesis of the high-phosphate anionic polymer, teichoic acid, and activates the tua genes responsible for synthesis of a non-phosphate-containing polymer, teichuronic acid, under phosphate-limiting conditions. Hence, B. subtilis “carries its phosphate reserve on its back”, as teichoic acid is turned over as the teichuronic acid replaces it. The secreted phosphodiesterases and phosphomonoesterases, PhoD, PhoB, and PhoA, are believed to have a role in the teichoic acid degradation, providing an additional phosphate supply for uptake via the PstS high-affinity transport system (Paul et al., 2004).

These are the curators' notes on the SEED subsystem High affinity phosphate transporter and control of PHO regulon.